MNXR154385: R 3 Hydroxyacid Acyl CoA Synthetase C121d6

Reaction: 3 hydroxy 6Z dodedecenyl CoA (MNXM1092440) + diphosphate (MNXM11) + AMP (MNXM728294) = 3 Hydroxydodecanoic 6 en acid (MNXM1092441) + ATP (MNXM3) + CoA (MNXM727276)
Not balanced or not checked.
Compounds:
- 3 hydroxy 6Z dodedecenyl CoA (MNXM1092440; biggM:R_3hdd6coa)
- diphosphate (MNXM11; chebi:33019), HO7P2, charge -3, SMILES [H]OP(=O)([O-])OP(=O)([O-])[O-]
- AMP (MNXM728294; chebi:456215), C10H12N5O7P, charge -2, SMILES NC1=NC=NC2=C1N=CN2[C@@H]1O[C@H](COP(=O)([O-])[O-])[C@@H](O)[C@H]1O
- 3 Hydroxydodecanoic 6 en acid (MNXM1092441; biggM:R_3hdd6e)
- ATP (MNXM3; chebi:30616), C10H12N5O13P3, charge -4, SMILES NC1=NC=NC2=C1N=CN2[C@@H]1O[C@H](COP(=O)([O-])OP(=O)([O-])OP(=O)([O-])[O-])[C@@H](O)[C@H]1O
- CoA (MNXM727276; chebi:57287), C21H32N7O16P3S, charge -4, SMILES CC(C)(COP(=O)([O-])OP(=O)([O-])OC[C@H]1O[C@@H](N2C=NC3=C2N=CN=C3N)[C@H](O)[C@@H]1OP(=O)([O-])[O-])[C@@H](O)C(=O)NCCC(=O)NCCS

The same reaction in each source database:
- BiGG ACSPHAC121d6 (R 3 Hydroxyacid Acyl CoA Synthetase C121d6): AMP C10H12N5O7P + Diphosphate + 3 hydroxy  6Z  dodedecenyl CoA = ATP C10H12N5O13P3 + Coenzyme A + 3 Hydroxydodecanoic 6 en acid
